isobutyric acid
Mus musculus, Comparative Toxicogenomics Database, MeSH C020380

Interactions in context:
- LEPR affects the abundance of isobutyric acid (PMID 20567778)

Effects on cell and tissue processes:
- [2-chloroethyl ethyl sulfide affects metabolic process] which results in increased abundance of isobutyric acid, in Plasma (PMID 34534560)
- [cyanoginosin LR affects regulation of metabolic process] which results in increased abundance of isobutyric acid, in Serum (PMID 26984711)
- [[Hypoxanthine co-treated with potassium oxonate] results in increased short-chain fatty acid metabolic process] which results in decreased abundance of isobutyric acid, in Feces (PMID 39222901)
- [Radon affects short-chain fatty acid metabolic process] which results in decreased abundance of isobutyric acid, in Stomach (PMID 36738820)
- salinomycin inhibits the reaction [[[Hypoxanthine co-treated with potassium oxonate] results in increased short-chain fatty acid metabolic process] which results in decreased abundance of isobutyric acid], in Feces (PMID 39222901)
